Complex: Epo-R-PLC-gamma-TRPC2 complex
Species: Mus musculus
Database: CORUM
Description: PLC is involved in Epo-modulated Ca 2+ influx through TRPC2.
Functions: cation transmembrane transporter activity; cation transport; channel activity; plasma membrane
Cell line: blood cell
Purification: coimmunoprecipitation
Reference: PMID 15329338

Subunits (3):
- Trpc2 (transient receptor potential cation channel, subfamily C, member 2): Short transient receptor potential channel 2
- Epor (erythropoietin receptor): Erythropoietin receptor
- Plcg1 (phospholipase C, gamma 1): 1-phosphatidylinositol 4,5-bisphosphate phosphodiesterase gamma-1
